a 1-acyl-sn-glycero-3-phosphoethanolamine + H2O = sn-glycero-3-phosphoethanolamine + a fatty acid + H(+)
Rhea reaction RHEA:32967

Left side:
- a 1-acyl-sn-glycero-3-phosphoethanolamine [1-acyl-sn-glycero-3-phosphoethanolamine zwitterion]: CHEBI:64381; formula C6H13NO7PR, charge 0; SMILES [1*]C(=O)OC[C@@H](O)COP(=O)([O-])OCC[NH3+]
- H2O [water]: CHEBI:15377; formula H2O, charge 0; SMILES O
Right side:
- sn-glycero-3-phosphoethanolamine [2-ammonioethyl (2R)-2,3-dihydroxypropyl phosphate zwitterion]: CHEBI:143890; formula C5H14NO6P, charge 0; SMILES [NH3+]CCOP(=O)([O-])OC[C@H](O)CO
- a fatty acid [fatty acid anion]: CHEBI:28868; formula CO2R, charge -1; SMILES *C(=O)[O-]
- H(+) [hydron]: CHEBI:15378; formula H, charge 1; SMILES [H+]
Reaction SMILES (left to right): [1*]C(=O)OC[C@@H](O)COP(=O)([O-])OCC[NH3+].[H]O[H]>>[NH3+]CCOP(=O)([O-])OC[C@H](O)CO.*C(=O)[O-].[H+]
Status: approved, chemically balanced.
Gene Ontology function: GO:0120559 phosphatidylethanolamine lysophospholipase A1 activity
General form of 2 reaction(s):
- 1-hexadecanoyl-sn-glycero-3-phosphoethanolamine + H2O = sn-glycero-3-phosphoethanolamine + hexadecanoate + H(+) (RHEA:40891)
- 1-(9Z-octadecenoyl)-sn-glycero-3-phosphoethanolamine + H2O = sn-glycero-3-phosphoethanolamine + (9Z)-octadecenoate + H(+) (RHEA:40895)

Enzymes curated in Swiss-Prot (4 proteins, 4 organisms):
- Rattus norvegicus (Rat): Aspg, 60 kDa lysophospholipase (O88202; physiological direction left-to-right; experimental; PMID:8119970)
- Saccharomyces cerevisiae (strain ATCC 204508 / S288c) (Baker's yeast): LPL1, Lipid droplet phospholipase 1 (Q08448; physiological direction left-to-right; experimental; PMID:25014274)
- Homo sapiens (Human): ASPG, 60 kDa lysophospholipase (Q86U10; physiological direction left-to-right; by similarity)
- Mus musculus (Mouse): Aspg, 60 kDa lysophospholipase (A0JNU3; physiological direction left-to-right; by similarity)

Literature: PMID:10231538, PMID:8119970, PMID:25014274, PMID:8051052
